Organism: Homo sapiens
Source: HPA subcellular, additional location

Members (15):
1. ARHGAP40, CAPRIN2, DENND1C, DHX35, DYRK1A, GOLGA6A, GOLGA6B, GOLGA6C, GOLGA6D, LRRC7, RLBP1, SFR1, SLC8A3, TXLNA, UBA3

Category: Centrosome;Nucleoplasm